RHEA:19249: L-kynurenine + glyoxylate = 4-(2-aminophenyl)-2,4-dioxobutanoate + glycine

Left side:
- L-kynurenine [L-kynurenine zwitterion]: CHEBI:57959; formula C10H12N2O3, charge 0; SMILES Nc1ccccc1C(=O)C[C@H]([NH3+])C(=O)[O-]
- glyoxylate: CHEBI:36655; formula C2HO3, charge -1; SMILES O=CC(=O)[O-]
Right side:
- 4-(2-aminophenyl)-2,4-dioxobutanoate: CHEBI:58147; formula C10H8NO4, charge -1; SMILES Nc1ccccc1C(=O)CC(=O)C(=O)[O-]
- glycine [glycine zwitterion]: CHEBI:57305; formula C2H5NO2, charge 0; SMILES [NH3+]CC(=O)[O-]
Reaction SMILES (left to right): NC1=CC=CC=C1C(=O)C[C@H]([NH3+])C(=O)[O-].[H]C(=O)C(=O)[O-]>>NC1=C(C(=O)CC(=O)C(=O)[O-])C=CC=C1.[NH3+]CC(=O)[O-]
Status: approved, chemically balanced.
Gene Ontology function: GO:0047315 L-kynurenine:glyoxylate transaminase activity
Cross-references: MetaCyc 2.6.1.63-RXN; KEGG R01957

Literature: PMID:19029248, PMID:18620547, PMID:11880382, PMID:12220660, PMID:16262702, PMID:8294935, PMID:15556614
